# NKG2D ligand 2 (gene ULBP2, UniProt Q9BZM5, HMDBP07831, locus 6q25); also called ALCAN-alpha, N2DL-2, NKG2DL2, Retinoic acid early transcript 1H, UL16-binding protein 2

Organism: Homo sapiens
Location: Cell membrane; Lipid-anchor; GPI-anchor; Secreted
General function: Involved in immune response
Specific function: Ligand for the NKG2D receptor, together with at least ULBP1 and ULBP3. ULBPs activate multiple signaling pathways in primary NK cells, resulting in the production of cytokines and chemokines. Binding of ULBPs ligands to NKG2D induces calcium mobilization and activation of the JAK2, STAT5, ERK and PI3K kinase/Akt signal transduction pathway. In CMV infected cells, interacts with soluble CMV glycoprotein UL16. The interaction with UL16 blocked the interaction with the NKG2D receptor, providing a mechanism by which CMV infected cells might escape the immune system. UL16 also causes ULBP2 to be retained in the ER and cis- Golgi apparatus so that it does not reach the cell surface
Domains: MHC_I (PF00129)

## Associated metabolites
Calcium

## Gene Ontology
Component: mhc class i protein complex; mhc protein complex; cell part; macromolecular complex; protein complex; membrane
Process: immune response; immune system process; antigen processing and presentation

## References
PMID 14574404, PMID 15489334, PMID 12975309, PMID 11239445, PMID 11827464, PMID 12782710, PMID 12753652, PMID 11444831